Automatic matches of the figure's words to Homo sapiens gene names (unchecked): GRB2, SHE, RHOA, CRK, DAO

Caption: Chemokine signaling pathway. Red boxes represent up-regulated genes, green boxes represent down-regulated genes, and blue box includes two genes of which one is an up-regulated gene and the other is a down-regulated gene.
Paper: Transcriptome Analysis and Discovery of Genes Involved in Immune Pathways from Coelomocytes of Sea Cucumber (Apostichopus japonicus) after Vibrio splendidus Challenge. Qiong Gao, et al. Int J Mol Sci. 2015 Jul;16(7):16347-16377. PMC4519954, F14
Pathway figure: Chemokine signaling pathway
